Pathway: L-arginine biosynthesis
Organism: Saccharolobus islandicus (strain Y.G.57.14 / Yellowstone #1) (Sulfolobus islandicus)

Class: Amino-acid biosynthesis

Member: [LysW]-lysine/[LysW]-ornithine hydrolase, gene lysK (YG5714_2101), UniProt C3N866, EC 3.5.1.130, 3.5.1.132
  [amino-group carrier protein]-C-terminal-gamma-(L-lysyl)-L-glutamate + H2O = [amino-group carrier protein]-C-terminal-L-glutamate + L-lysine [RHEA:48684]
  [amino-group carrier protein]-C-terminal-gamma-(L-ornithyl)-L-glutamate + H2O = [amino-group carrier protein]-C-terminal-L-glutamate + L-ornithine [RHEA:52676]
  Cofactors: Zn(2+), Co(2+)
  Location: Cytoplasm
  Function: Catalyzes the release of L-lysine from [LysW]-gamma-L-lysine and the release of L-ornithine from [LysW]-L-ornithine.
  Evidence for the pathway: by sequence model
Member: [LysW]-aminoadipate/[LysW]-glutamate kinase, gene lysZ (YG5714_2106), UniProt C3N871, EC 2.7.2.17, 2.7.2.19
  [amino-group carrier protein]-C-terminal-N-(1,4-dicarboxybutan-1-yl)-L-glutamine + ATP = [amino-group carrier protein]-C-terminal-N-(1-carboxy-5-phosphooxy-5-oxopentan-1-yl)-L-glutamine + ADP [RHEA:41944]
  [amino-group carrier protein]-C-terminal-gamma-(L-glutamyl)-L-glutamate + ATP = [amino-group carrier protein]-C-terminal-gamma-(5-phospho-L-glutamyl)-L-glutamate + ADP [RHEA:52632]
  Location: Cytoplasm
  Function: Involved in both the arginine and lysine biosynthetic pathways. Phosphorylates the LysW-bound precursors glutamate (for arginine biosynthesis), respectively alpha-aminoadipate (for lysine biosynthesis).
  Evidence for the pathway: by sequence model

Sub-pathway: carbamoyl phosphate from bicarbonate
Step 1 of 1: Carbamoyl phosphate synthase large chain, gene carB (YG5714_1497), UniProt C3NEM0, EC 6.3.4.16, 6.3.5.5
  hydrogencarbonate + L-glutamine + 2 ATP + H2O = carbamoyl phosphate + L-glutamate + 2 ADP + phosphate + 2 H(+) [RHEA:18633]
  hydrogencarbonate + NH4(+) + 2 ATP = carbamoyl phosphate + 2 ADP + phosphate + 2 H(+) [RHEA:18029]
  Cofactors: Mg(2+), Mn(2+)
  Function: Large subunit of the glutamine-dependent carbamoyl phosphate synthetase (CPSase). CPSase catalyzes the formation of carbamoyl phosphate from the ammonia moiety of glutamine, carbonate, and phosphate donated by ATP, constituting the first step of 2 biosynthetic pathways, one leading to arginine and/or urea and the other to pyrimidine nucleotides. The large subunit (synthetase) binds the substrates ammonia (free or transferred from glutamine from the small subunit), hydrogencarbonate and ATP and carries out an ATP-coupled ligase reaction, activating hydrogencarbonate by forming carboxy phosphate which reacts with ammonia to form carbamoyl phosphate.
  Evidence for the pathway: by sequence model
